Patulin
organism not stated, Comparative Toxicogenomics Database, MeSH D010365

Interactions in context:
- [Patulin co-treated with Hydrocortisone] results in increased expression of NR3C1 mRNA (PMID 24995434)

Effects on cell and tissue processes:
- Patulin results in decreased cell population proliferation (PMID 24995434)
- [Patulin results in decreased cell population proliferation] which results in decreased abundance of Testosterone (PMID 24995434)
- [Patulin results in decreased cell population proliferation] which results in increased abundance of Estradiol (PMID 24995434)
- [Patulin results in decreased cell population proliferation] which results in increased abundance of Progesterone (PMID 24995434)
- [Glutathione co-treated with Patulin] results in increased cellular response to DNA damage stimulus (PMID 25537190)
- Patulin results in increased cellular response to DNA damage stimulus (PMID 25537190)
